UDP-N-acetylglucosamine---dolichyl-phosphate N-acetylglucosaminephosphotransferase
EC 2.7.8.15
Class: Transferases > Transferring phosphorus-containing groups > Transferases for other substituted phosphate groups
Systematic name: UDP-N-alpha-acetyl-D-glucosamine:dolichyl-phosphate N-acetyl-D-glucosaminephosphotransferase (configuration-retaining)
Also called: UDP-D-N-acetylglucosamine N-acetylglucosamine 1-phosphate transferase; UDP-GlcNAc:dolichyl-phosphate GlcNAc-1-phosphate transferase; UDP-N-acetyl-D-glucosamine:dolichol phosphate N-acetyl-D-glucosamine-1-phosphate transferase; uridine diphosphoacetylglucosamine-dolichyl phosphate acetylglucosamine-1-phosphotransferase; chitobiosylpyrophosphoryldolichol synthase; dolichol phosphate N-acetylglucosamine-1-phosphotransferase; UDP-acetylglucosamine-dolichol phosphate acetylglucosamine phosphotransferase; UDP-acetylglucosamine-dolichol phosphate acetylglucosamine-1-phosphotransferase

Reaction:
* UDP-N-acetyl-alpha-D-glucosamine + dolichyl phosphate = UMP + N-acetyl-alpha-D-glucosaminyl-diphosphodolichol

Reactions in KEGG:
* UDP-N-acetyl-alpha-D-glucosamine + Dolichyl phosphate <=> UMP + N-Acetyl-D-glucosaminyldiphosphodolichol (R05969)
* UDP-N-acetyl-alpha-D-glucosamine + Dolichyl phosphate <=> UMP + N-Acetyl-D-glucosaminyldiphosphodolichol (R01007)

Substrates:
* UDP-N-acetyl-alpha-D-glucosamine; dolichyl phosphate

Products:
* UMP; N-acetyl-alpha-D-glucosaminyl-diphosphodolichol

Pathways:
* N-Glycan biosynthesis (map00510)
* Metabolic pathways (map01100)

Orthologs:
* UDP-N-acetylglucosamine--dolichyl-phosphate N-acetylglucosaminephosphotransferase (ALG7, DPAGT1, K01001): human DPAGT1; budding yeast ALG7; Arabidopsis GPT, AT3G57220

History:
* EC 2.7.8.15 created 1983

References:
* Sharma CB et al. Solubilization and characterization of the initial enzymes of the dolichol pathway from yeast. Eur J Biochem 126:319-25 (1982) PMID:6215245
* Villemez CL and Carlo PL. Properties of a soluble polyprenyl phosphate. UDP-D-N-acetylglucosamine N-acetylglucosamine-1-phosphate transferase. J Biol Chem 255:8174-8 (1980) PMID:6447695
